# C1y-C1y:C8y+*-*+O2x:C5x+O1a-C5x+O1a; C8y-C8y:C1y+*-*+O2x:C8x+C8y-C8x+C8y
KEGG reaction class RC02044 (atom-type changes at the reaction centre, the different atoms and the matched atoms)

[Substrate-product pairs]
  3-Hydroxyindolin-2-one / HBOA

[Reactions]
  3-Hydroxyindolin-2-one + [Reduced NADPH---hemoprotein reductase] + Oxygen <=> HBOA + [Oxidized NADPH---hemoprotein reductase] + H2O (R07422)

[Pathways]
  Benzoxazinoid biosynthesis (rn00402)
  Biosynthesis of various plant secondary metabolites (rn00999)
  Metabolic pathways (rn01100)
  Biosynthesis of secondary metabolites (rn01110)

[Orthologs]
  3-hydroxyindolin-2-one monooxygenase [EC:1.14.14.109] (K13225)
